Biotinidase deficiency
KEGG disease H01182
Also called: BTD deficiency; Late-onset multiple carboxylase deficiency
Category: Inherited metabolic disorder

Biotinidase deficiency is an autosomal recessive metabolic disorder in which the biotinidase is defective and the biotin is not recycled. Patients often exhibit feeding or breathing difficulties, skin rash, alopecia, hypotonia and seizures. Biotin treatment can ameliorate or prevent symptoms.

Genes
* BTD (biotinidase)

Pathways
* Biotin metabolism (hsa00780)
* Vitamin digestion and absorption (hsa04977)

Classification
* Human diseases in ICD-11 classification > 05 Endocrine, nutritional or metabolic diseases > Metabolic disorders > Inborn errors of metabolism > 5C50  Inborn errors of amino acid or other organic acid metabolism

Comment
* Early-onset multiple carboxylase deficiency is described in H00180. [DS:H00180]

Cross-references
* ICD-11: 5C50.E0
* MeSH: D028921
* OMIM: 253260

References
* Wolf B. The neurology of biotinidase deficiency. Mol Genet Metab 104:27-34 (2011) doi:10.1016/j.ymgme.2011.06.001
